2-amino-6-boronohexanoic acid
Mus musculus, Comparative Toxicogenomics Database, MeSH C121228

Interactions in context:
- 2-amino-6-boronohexanoic acid inhibits the reaction [Streptozocin results in increased expression of CDKN1A mRNA] (PMID 29673160)
- 2-amino-6-boronohexanoic acid inhibits the reaction [Streptozocin results in increased expression of CDKN2A mRNA] (PMID 29673160)
- 2-amino-6-boronohexanoic acid inhibits the reaction [Streptozocin results in increased expression of CDKN2A protein] (PMID 29673160)
- 2-amino-6-boronohexanoic acid inhibits the reaction [Streptozocin results in increased expression of GLB1 protein] (PMID 29673160)
- 2-amino-6-boronohexanoic acid inhibits the reaction [Streptozocin results in increased expression of IGFBP3 mRNA] (PMID 29673160)
- 2-amino-6-boronohexanoic acid inhibits the reaction [Streptozocin results in increased expression of TRP53 mRNA] (PMID 29673160)

Effects on cell and tissue processes:
- 2-amino-6-boronohexanoic acid results in increased negative regulation of arginase activity, in Retina, Endothelial Cells (PMID 29673160)
- 2-amino-6-boronohexanoic acid inhibits the reaction [Streptozocin results in increased positive regulation of p38MAPK cascade], in Retina, Endothelial Cells (PMID 29673160)
- 2-amino-6-boronohexanoic acid inhibits the reaction [Streptozocin results in increased stress-induced premature senescence], in Retina, Endothelial Cells (PMID 29673160)
